MNXR163841: [glycine cleavage system H]-L-lysine:(R)-lipoate ligase (AMP-forming)

Reaction: Glycine cleavage system H (MNXM1089644) + (R)-lipoate (MNXM1371179) + ATP (MNXM3) = diphosphate (MNXM11) + AMP (MNXM728294) + Lipoylprotein (MNXM741249)
Not balanced or not checked.
Compounds:
- Glycine cleavage system H (MNXM1089644; keggC:C22157), H5N*, charge 0, SMILES [H]N([H])[*]([H])([H])[H]
- (R)-lipoate (MNXM1371179; chebi:83088), C8H13O2S2, charge -1, SMILES O=C([O-])CCCC[C@@H]1CCSS1
- ATP (MNXM3; chebi:30616), C10H12N5O13P3, charge -4, SMILES NC1=NC=NC2=C1N=CN2[C@@H]1O[C@H](COP(=O)([O-])OP(=O)([O-])OP(=O)([O-])[O-])[C@@H](O)[C@H]1O
- diphosphate (MNXM11; chebi:33019), HO7P2, charge -3, SMILES [H]OP(=O)([O-])OP(=O)([O-])[O-]
- AMP (MNXM728294; chebi:456215), C10H12N5O7P, charge -2, SMILES NC1=NC=NC2=C1N=CN2[C@@H]1O[C@H](COP(=O)([O-])[O-])[C@@H](O)[C@H]1O
- Lipoylprotein (MNXM741249; keggC:C02051), C8H14NOS2*, charge 0, SMILES [*]NC(=O)CCCC[C@@H]1CCSS1
EC numbers: 6.3.1.20 (lipoate--protein ligase)

The same reaction in each source database:
- KEGG R12433 ([glycine cleavage system H]-L-lysine:(R)-lipoate ligase (AMP-forming)): ATP + (R)-Lipoate + Glycine cleavage system H <=> Lipoylprotein + AMP + Diphosphate
